TAB3 (TGF-beta activated kinase 1/MAP3K7 binding protein 3)
Signalling relations curated in SPIKE. Organism: Homo sapiens.

Member of: Tabs (family)
Interacts with: TRAF2 [PMID 14633987]; TRAF6 (Y2H) [PMID 17145710]; MAP3K7 (Y2H) [PMID 14633987, 14743216, 17145710]; MAP3K7CL (Y2H) [PMID 16189514, 17145710]; TAB2 [PMID 14633987]; TBK1 [PMID 14743216]